Kim2021 - Development of a Genome-Scale Metabolic Model and Phenome Analysis of the Probiotic Escherichia coli Strain Nissle 1917 (BioModels BIOMD0000001062): Biotin metabolism
Organism: Escherichia coli
10 reactions and 7 genes.
The model assigns no subsystems; reactions are grouped by the KEGG pathway of their KEGG reaction, so a group may be only a fragment of its pathway.

1. Biotin sulfoxide reductase (BSORy), EC 1.-.-.-
   D-biotin d-sulfoxide + H+ + NADPH => Biotin + H2O + NADP+  (cytosol)
   Genes: bisC [ECOLIN_RS20320]

2. 3-Oxo-pimeloyl-[ACP] methyl ester dehydratase (OPMEACPD), EC 4.2.1.59
   3-Hydroxypimeloyl-[acyl-carrier protein] methyl ester => Enoylpimeloyl-[acyl-carrier protein] methyl ester + H2O  (cytosol)
   Genes: fabZ [ECOLIN_RS00980]

3. Enoylpimeloyl-[ACP] methyl ester reductase (EPMEACPR), EC 1.3.1.10
   Enoylpimeloyl-[acyl-carrier protein] methyl ester + H+ + NADPH => Pimeloyl-[acyl-carrier protein] methyl ester + NADP+  (cytosol)
   Genes: fabI [ECOLIN_RS07775]

4. Pimeloyl-[ACP] methyl ester esterase (PMEACPE), EC 3.1.1.85
   H2O + Pimeloyl-[acyl-carrier protein] methyl ester => Methanol + Pimeloyl-[acyl-carrier protein]  (cytosol)
   Genes: bioH [ECOLIN_RS19490]

5. 8-amino-7-oxononanoate synthase (AOXSr2), EC 2.3.1.47
   Pimeloyl-[acyl-carrier protein] + L-Alanine => 8-Amino-7-oxononanoate + Acyl carrier protein + CO2  (cytosol)
   Genes: bioF [ECOLIN_RS04135]

6. Adenosylmethionine-8-amino-7-oxononanoate transaminase (AMAOTr), EC 2.6.1.62
   8-Amino-7-oxononanoate + S-Adenosyl-L-methionine <=> S-Adenosyl-4-methylthio-2-oxobutanoate + 7,8-Diaminononanoate  (cytosol)
   Genes: bioA [ECOLIN_RS04125]

7. Dethiobiotin synthase (DBTS), EC 6.3.3.3
   7,8-Diaminononanoate + ATP + CO2 => Dethiobiotin + ADP + 3 H+ + Phosphate  (cytosol)
   Genes: bioD [ECOLIN_RS04145]

8. 3-Oxo-glutaryl-[ACP] methyl ester dehydratase (OGMEACPD), EC 4.2.1.59
   3-Hydroxyglutaryl-[acyl-carrier protein] methyl ester => Enoylglutaryl-[acyl-carrier protein] methyl ester + H2O  (cytosol)
   Genes: fabZ [ECOLIN_RS00980]

9. Enoylglutaryl-[ACP] methyl ester reductase (EGMEACPR), EC 1.3.1.10
   Enoylglutaryl-[acyl-carrier protein] methyl ester + H+ + NADPH => Glutaryl-[acyl-carrier protein] methyl ester + NADP+  (cytosol)
   Genes: fabI [ECOLIN_RS07775]

10. 8-amino-7-oxononanoate synthase (AOXSr), EC 2.3.1.47
   Pimeloyl-CoA + L-Alanine + H+ => 8-Amino-7-oxononanoate + CO2 + CoA  (cytosol)
   Genes: bioF [ECOLIN_RS04135]